A microbial biotransformation rule
Aerobic Likelihood: Neutral
EAWAG-BBD Reaction(s):
- 1,4-Dioxane (C1COCCO1) + O2 +2H+ + 2e- => Dioxanone (O=C1COCCO1) + H2O + 2H+ + 2e-; catalysed by 1,4-dioxane monooxygenase (EC 1.14.13.-); via [2-Hydroxy-1,4-dioxane]; rule bt0002: secondary Alcohol to Ketone; reference: Mahendra S, Petzold CJ, Baidoo EE, Keasling JD, Alvarez-Cohen L. Environ Sci Technol (2007) 41(21): 7330-6.
- Endosulfan ether (ClC1=C(Cl)C2(Cl)C3COCC3C1(Cl)C2(Cl)Cl) + O2 + 2H+ + 2e- => Endosulfan hydroxyether (O[C@@H]1OCC2C1[C@@]1(Cl)C(Cl)=C(Cl)[C@]2(Cl)C1(Cl)Cl) + H2O; catalysed by endosulfan ether monooxygenase (EC 1.14.-.-); reference: Lee SE, Kim JS, Kennedy IR, Park JW, Kwon GS, Koh SC, Kim JE. J Agric Food Chem (2003) 51(5): 1336-40.
- Tetrahydrofuran (C1CCOC1) + O2 + NADH + H+ => 2-Hydroxytetrahydrofuran (OC1CCCO1) + H2O + NAD+; catalysed by tetrahydrofuran hydroxylase (EC 1.14.13.-); reference: Thiemer B, Andreesen JR, Schrader T. Arch Microbiol (2003) 179(4): 266-77.
Comments:
If both carbon atoms adjacent to the ether oxygen are unsubstituted, hydroxylation will occur on the carbon with the most positive charge. This rule will produce cis products in rings with double bonds and is blocked from acting on epoxides.
Similarities:
bt0242: secondary Aliphatic --> secondary Alcohol
Enzymes whose known reactions match this rule in silico (enviLink): 1,5-anhydro-D-mannitol monooxygenase (EC 1.14.-.-); tetrahydrofuran hydroxylase (EC 1.14.13.-).

Rule bt0073: 2-unsubstituted Cyclic ether -> 2-Hydroxy cyclic ether.